Reaction: NADH + H+ + D-Erythrose <-> NAD+ + D-Erythrol (SABIO-RK)

Candida intermedia: aldehyde reductase (EC 1.1.1.21). Source: Multiple forms of xylose reductase in Candida intermedia: comparison of their functional properties using quantitative structure-activity relationships, steady-state kinetic analysis, and pH studies (PMID 14690376).
  - NADH + H+ + D-Erythrose => NAD+ + D-Erythrol; rate law Michaelis-Menten; pH 7, 25 °C; kcat 27.5 s^-1, Km(D-Erythrose) 2e-05 M, concentration(NADH) 0.00022 M, kcat/Km(D-Erythrose) 1.38e+06 M^-1 s^-1